Ortholog: MFS transporter, DHA1 family, arabinose polymer utilization protein
KEGG ortholog K08156
Symbol: araJ

[Functional classification]
* KEGG Orthology (KO) > Brite Hierarchies > Protein families: signaling and cellular processes > Transporters
* Transporters > Major facilitator superfamily (MFS) > Drug transporters > Drug:H+ antiporter-1 (12 spanner) (DHA1) family

[Genes in model organisms]
* Escherichia coli K-12 MG1655: araJ

[Cross-references]
* COG: COG2814
* TC: 2.A.1.2.14

[References]
* Reeder T and Schleif R. Mapping, sequence, and apparent lack of function of araJ, a gene of the Escherichia coli arabinose regulon. J Bacteriol 173:7765-71 (1991) PMID:1744033
* Fritz G et al. Single cell kinetics of phenotypic switching in the arabinose utilization system of E. coli. PLoS One 9:e89532 (2014) doi:10.1371/journal.pone.0089532
